Pathway figure: Triterpenoid biosynthetic pathway
Paper: Triterpenoid Biosynthesis and Engineering in Plants. Satoru Sawai, et al. Front Plant Sci. 2011;2:25. PMC3355669, F1

Caption: Triterpenoid biosynthetic pathway. After the cyclization of 2,3-oxidosqualene catalyzed by OSC, a triterpenoid undergoes various modifications including P450-catalyzed oxidation and UGT-catalyzed glycosylation. Blue arrows, OSC-catalyzed steps; red arrows, P450-catalyzed steps; green arrows, additional modifications including UGT-catalyzed steps.
